Different molecules involved in the mTOR activation cascade
Analysis of PI3K/mTOR Pathway Biomarkers and Their Prognostic Value in Women with Hormone Receptor–Positive, HER2-Negative Early Breast Cancer. Hamdy A. Azim, et al. Transl Oncol. 2016 Apr;9(2):114-123. PMC4833894, F1

Different molecules involved in the mTOR activation cascade. Studied molecules (marked with green rectangles) are PI3K mutations, pAKT, LKB1, pS6 ribosomal protein, and p4E-BP. Adapted with modifications from Azim et al .

Possible Homo sapiens genes, matched automatically to the figure's text: IRS1, MTOR, EIF4E
